a (2E)-10-methylundec-2-enoyl-[acp] (cpd48404) in ModelSEED biochemistry

formula C26H46N3O9PR2S, charge 0; SMILES *[NH2+][C@@H](COP(=O)([O-])OCC(C)(C)[C@@H](O)C(=O)NCCC(=O)NCCSC(=O)/C=C/CCCCCCC(C)C)C(*)=O

Synonyms: a (2E)-10-methylundec-2-enoyl-[acyl-carrier protein]

MetaCyc 10-Methyl-Undec-2-enoyl-ACPs

Formed in:
- NADP + an 10-methylundecanoyl-[acp] <=> NADPH + H+ + a (2E)-10-methylundec-2-enoyl-[acp] (rxn57558)
- a (3R)-3-hydroxy-10-methylundecanoyl-[acp] <=> H2O + a (2E)-10-methylundec-2-enoyl-[acp] (rxn57899)
- NAD + an 10-methylundecanoyl-[acp] <=> NADH + H+ + a (2E)-10-methylundec-2-enoyl-[acp] (rxn58175)